Candidate Homo sapiens genes, from OCR of the figure and alias matching: AIMP2, MAPK1, MAPK3, MAPK11, MAPK12, MAPK13, MAPK14, MAPK8, MAPK9, MAPK10, CRK, GRAP2, AHSA1, POLDIP2, TP53, TP63, TP73, HSPB1

Caption: A potential molecular mechanism underlying IT exhibits an anti-amyloid effect. Here, we propose a novel molecular mechanism in which the p38 MAPK-p53-HSPB1 axis could play a key role in the anti-amyloid load. The p38 MAPK-p53-HSPB1 axis showed upregulation in the livers of mice with exercise (top left) or systemic AApoAII amyloidosis alone (top right). In particular, phosphorylated HSPB1 showed an exercise-dependent increase. Exercise additively enhanced this phenomenon in the amyloid-reduced liver and greatly increased levels of phosphorylated HSPB1 outside the cell. Phosphorylated HSPB1 colocalized with amyloid depositions, which in turn could inhibit fibril formation (bottom).
Paper: Exercise suppresses mouse systemic AApoAII amyloidosis through enhancement of the p38 MAPK signaling pathway. Xiaoran Cui, et al. Dis Model Mech. 2022 Mar 1;15(3):dmm049327. PMC8961676, F8
Pathway figure: Exercise suppresses mouse systemic AApoAII amyloidosis through enhancement of the p38 MAPK signaling pathway
